Class: protein

Ligands:
meplazumab (antibody, binding, selective; human)

Target: basigin (Ok blood group)
Family: CD molecules
Genes: human BSG